MNXR198505: Pseudouridylate synthase

Reaction: alpha-D-ribofuranose 5-phosphate (MNXM1363910) + uracil (MNXM1368456) = 2 H(+) (MNXM1) + psi-UMP (MNXM2276) + H2O (WATER)
Mass and charge balanced.
Compounds:
- alpha-D-ribofuranose 5-phosphate (MNXM1363910; chebi:18189), C5H11O8P, charge 0, SMILES O=P(O)(O)OC[C@H]1O[C@H](O)[C@H](O)[C@@H]1O
- uracil (MNXM1368456; chebi:17568), C4H4N2O2, charge 0, SMILES O=C1C=CNC(=O)N1
- H(+) (MNXM1; mnx:PROTON), H, charge 1, SMILES [H+]
- psi-UMP (MNXM2276; chebi:58380), C9H11N2O9P, charge -2, SMILES O=C1NC=C([C@@H]2O[C@H](COP(=O)([O-])[O-])[C@@H](O)[C@H]2O)C(=O)N1
- H2O (WATER; mnx:WATER), H2O, charge 0, SMILES [H]O[H]
EC numbers: 4.2.1.70 (pseudouridylate synthase)

The same reaction in each source database:
- BiGG PSUDS (Pseudouridylate synthase): H2O H2O + Pseudouridine 5  phosphate C9H11N2O9P = 2 H+ + Alpha-D-Ribose 5-phosphate + Uracil
- BiGG YUMPS (YUMP synthetase): H2O H2O + Pseudouridine 5  phosphate C9H11N2O9P = Alpha-D-Ribose 5-phosphate + Uracil
- KEGG R01055 (uracil hydro-lyase (adding D-ribose 5-phosphate;pseudouridine-5'-phosphate-forming)): Uracil + D-Ribose 5-phosphate <=> Pseudouridine 5'-phosphate + H2O
- MetaCyc RXN0-5398: D-ribofuranose 5-phosphate + uracil <=> H2O + pseudouridine 5'-phosphate
- Rhea 18337: D-ribose 5-phosphate + uracil = psi-UMP + H2O
